Variant: ACVR1 mutation
KEGG variant 90v1, Homo sapiens
Type: Loss of function
Gene: ACVR1  activin A receptor type 1

Variations
  mutations; OmimVar: 102576

Networks
  TGFB signaling (nt06507)

Diseases
  Fibrodysplasia ossificans progressiva (H00430)

References
  Hildebrandt S et al. ActivinA Induced SMAD1/5 Signaling in an iPSC Derived EC Model of Fibrodysplasia Ossificans Progressiva (FOP) Can Be Rescued by the Drug Candidate Saracatinib. Stem Cell Rev Rep 17:1039-1052 (2021) PMID:33410098
